The Glucose PTS Inhibitor Dysgalacticin (Dysgalacticin) Family (TC 8.B.18)

Transporter Classification Database family. Class 8: Accessory Factors Involved in Transport; subclass 8.B: Ribosomally synthesized protein/peptide toxins/agonists that target channels and carriers.

Dysgalacticin is a large (21.5 kDa), heat-labile bacteriocin that is active against the human pathogen Streptococcus pyogenes (Heng et al., 2006). It is bactericidal towards S. pyogenes and inhibits glucose fermentation by non-growing cell suspensions. Dysgalacticin blocked transport of both glucose and 2DG, indicating that dysgalacticin targets the phosphoenolpyruvate-dependent glucose- and mannose-phosphotransferase system (PTS) of S. pyogenes. This inhibitory activity was voltage-independent, and in addition to inhibiting glucose transport, dysgalacticin increased the permeability of the cytoplasmic membrane mediating leakage of intracellular potassium ions. Moreover, dysgalacticin dissipated the membrane potential and inhibited [14C]serine uptake, a membrane potential-dependent process in S. pyogenes (Swe et al., 2009). Swe et al. (2010) have identified a small (57aa) protein of 2 TMSs called DysI of S. dysgalactiae (ABY63615) that serves as a dysgalacticin immunity protein, protecting cells from the action of dysgalacticin. Taken together, these observations indicate that dysgalacticin targets the glucose- and/or mannose-PTS as a receptor leading to inhibition of sugar uptake. Possibly as a result of this interaction, it perturbs membrane integrity leading to loss of intracellular K ions and dissipation of the membrane potential, ultimately leading to cell death (Swe et al., 2009).